YRB1 (SGD:S000002409)
Organism: Saccharomyces cerevisiae S288C
Type: Gene Ontology causal activity model

Annotated activities:
- YRB1 acts in ubiquitin-dependent protein catabolic process [mutant phenotype: PMID 10991951]
- YRB1 acts in RNA export from nucleus [mutant phenotype: PMID 7489726]
- YRB1 acts in protein import into nucleus [mutant phenotype: PMID 7489726]
- YRB1 acts in G1/S transition of mitotic cell cycle [mutant phenotype: PMID 10991951]
- YRB1 has small GTPase binding [direct assay: PMID 7836422]
Other statements:
- YRB1 (located in cytoplasm) [direct assay: PMID 10825193]
- YRB1 (located in nucleus) [direct assay: PMID 10825193]